Hydroxymethylglutaryl-CoA synthase (gene HMGS-1, UniProt P54871, HMDBP13612); also called HMG-CoA synthase, 3-hydroxy-3-methylglutaryl coenzyme A synthase

Organism: Caenorhabditis elegans
EC: 2.3.3.10
Specific function: This enzyme condenses acetyl-CoA with acetoacetyl-CoA to form HMG-CoA, which is the substrate for HMG-CoA reductase.
Domains: HMG_CoA_synt_C (PF08540), HMG_CoA_synt_N (PF01154)

Associated metabolites:
HMG-CoA

Pathways:
(R)-mevalonate biosynthesis; Butanoate metabolism (map00650); Terpenoid backbone biosynthesis (map00900); Valine, leucine and isoleucine degradation (map00280)

Gene Ontology:
Biological process: acetyl-CoA metabolic process; farnesyl diphosphate biosynthetic process, mevalonate pathway; sterol biosynthetic process
Molecular function: hydroxymethylglutaryl-CoA synthase activity

References:
PMID 7851882, PMID 9851916, PMID 25187565